Organism: Sinorhizobium meliloti 1021
Source: RegPrecise 3
Regulator type: Transcription factor
Size: 1 genes in 1 operons
Method: comparative genomics reconstruction; positions are relative to the first gene's start codon

Regulated operons:
- COG697. Site: ATCCGTACTGG-(8)-CCATGACAGTT-(6)-AACTGTACCTT at -104 (score 12.9). Genes: COG697 (SMb20040): Permease of the drug/metabolite transporter (DMT) superfamily, COG697(RhaT).

Regulon: SMb20039 regulon
Regulator family: GntR/MocR
Regulator locus tag: SMb20039
Regulog: SMb20039 - Rhizobiales
